MNXR188872: Transport of Stearoyl-CoA from cytosol to peroxisomes

Reaction: octadecanoyl-CoA [side 1] + H(+) [side 2] + ADP [side 2] + phosphate [side 2] = octadecanoyl-CoA [side 2] + ATP [side 2] + H2O [side 2]
Mass and charge balanced. Transport between compartments.
Compounds:
- octadecanoyl-CoA (MNXM1104352; chebi:57394), C39H66N7O17P3S, charge -4, SMILES CCCCCCCCCCCCCCCCCC(=O)SCCNC(=O)CCNC(=O)[C@H](O)C(C)(C)COP(=O)([O-])OP(=O)([O-])OC[C@H]1O[C@@H](N2C=NC3=C2N=CN=C3N)[C@H](O)[C@@H]1OP(=O)([O-])[O-]
- H(+) (MNXM1; mnx:PROTON), H, charge 1, SMILES [H+]
- ADP (MNXM40333; chebi:456216), C10H12N5O10P2, charge -3, SMILES NC1=NC=NC2=C1N=CN2[C@@H]1O[C@H](COP(=O)([O-])OP(=O)([O-])[O-])[C@@H](O)[C@H]1O
- phosphate (MNXM9; chebi:43474), HO4P, charge -2, SMILES [H]OP(=O)([O-])[O-]
- ATP (MNXM3; chebi:30616), C10H12N5O13P3, charge -4, SMILES NC1=NC=NC2=C1N=CN2[C@@H]1O[C@H](COP(=O)([O-])OP(=O)([O-])OP(=O)([O-])[O-])[C@@H](O)[C@H]1O
- H2O (WATER; mnx:WATER), H2O, charge 0, SMILES [H]O[H]
EC numbers: 3.6.3.47 (Transferred entry: 7.6.2.4)

The same reaction in each source database:
- BiGG STCOATxc (Transport of Stearoyl-CoA from cytosol to peroxisomes): ADP C10H12N5O10P2 [cytosol] + H+ [cytosol] + Phosphate [cytosol] + Stearoyl-CoA (n-C18:0CoA) [peroxisome] = ATP C10H12N5O13P3 [cytosol] + H2O H2O [cytosol] + Stearoyl-CoA (n-C18:0CoA) [cytosol]
- ModelSEED rxn18905 (ATP phosphohydrolase (fatty-acyl-CoA-transporting); 3.6.3.47-RXN.cx.metaexp.STEAROYL-COA_STEAROYL-COA; fatty-acyl-CoA-transporting ATPase): H2O [inside] + ATP [inside] + strcoa [inside] = ADP [inside] + Phosphate [inside] + H+ [inside] + strcoa [outside]
- ModelSEED rxn27600 (ATP phosphohydrolase (fatty-acyl-CoA-transporting); 3.6.3.47-RXN.ce.soyexp.STEAROYL-COA_STEAROYL-COA; Fatty-acyl-CoA-transporting ATPase; fatty-acyl-CoA-transporting ATPase): H2O [inside] + ATP [inside] + strcoa [inside] = ADP [inside] + Phosphate [inside] + H+ [outside] + strcoa [outside]
- ModelSEED rxn27612 (Fatty-acyl-CoA-transporting ATPase; 3.6.3.47-RXN.cx.brachyexp.STEAROYL-COA_STEAROYL-COA; ATP phosphohydrolase (fatty-acyl-CoA-transporting); fatty-acyl-CoA-transporting ATPase): H2O [inside] + ATP [inside] + strcoa [inside] = ADP [inside] + Phosphate [inside] + H+ [outside] + strcoa [outside]
- ModelSEED rxn39023 (3.6.3.47-RXN.ce.cornexp.STEAROYL-COA_STEAROYL-COA; ATP phosphohydrolase (fatty-acyl-CoA-transporting); fatty-acyl-CoA-transporting ATPase): H2O [inside] + ATP [inside] + strcoa [inside] = ADP [inside] + Phosphate [inside] + H+ [inside] + strcoa [outside]
- VMH STCOATxc: Water [cytosol] + ATP [cytosol] + Stearoyl-CoA (n-C18:0CoA) [cytosol] => h [cytosol] + ADP [cytosol] + hydrogenphosphate [cytosol] + Stearoyl-CoA (n-C18:0CoA) [peroxisome]
